Reaction: H2O + Acetyl-Lys-Glu-Lys-Leu-Arg-7-amino-4-methylcoumarin <-> Acetyl-Lys-Glu-Lys-Leu-Arg + 7-Amino-4-methylcoumarin (SABIO-RK)

Plasmodium falciparum: Cysteine endopeptidases (EC 3.4.22), Q9N6S8. Source: Characterization of native and recombinant falcipain-2, a principal trophozoite cysteine protease and essential hemoglobinase of Plasmodium falciparum (PMID 10887194).
  - Acetyl-Lys-Glu-Lys-Leu-Arg-7-amino-4-methylcoumarin + H2O => Acetyl-Lys-Glu-Lys-Leu-Arg + 7-Amino-4-methylcoumarin; tissue trophozoite; pH 5.5, 37 °C; kcat 0.286 s^-1, kcat/Km(Acetyl-Lys-Glu-Lys-Leu-Arg-7-amino-4-methylcoumarin) 1.73e+04 M^-1 s^-1, Km(Acetyl-Lys-Glu-Lys-Leu-Arg-7-amino-4-methylcoumarin) 1.65e-05 M, concentration(unknown compound) 6e-10 to 7e-10 M